Sin3a: innate immunity interactions
Curated in InnateDB. Organism: Mus musculus.

Complex of 4 interactors (physical association; Sfpi1 dna). anti bait coimmunoprecipitation, bone marrow, PMID 21518930
Sin3a interacts with Cd4 (physical association; Cd4 dna). chromatin immunoprecipitation assays, thymocyte, PMID 17980631
Sin3a interacts with Cyp1a1 (physical association; Cyp1a1 dna). chromatin immunoprecipitation assay, hepatoma cell line, PMID 25305016